Reaction: 3-oxo-(8Z,11Z,14Z)-eicosatrienoyl-CoA (MNXM166236) + H(+) (MNXM1) + NADPH (MNXM738702) = NADP(+) (MNXM5) + (3R)-hydroxy-(8Z,11Z,14Z)-eicosatrienoyl-CoA (MNXM97392)
Mass and charge balanced.
Compounds:
- 3-oxo-(8Z,11Z,14Z)-eicosatrienoyl-CoA (MNXM166236; chebi:71481), C41H62N7O18P3S, charge -4, SMILES CCCCC/C=C\C/C=C\C/C=C\CCCCC(=O)CC(=O)SCCNC(=O)CCNC(=O)[C@H](O)C(C)(C)COP(=O)([O-])OP(=O)([O-])OC[C@H]1O[C@@H](N2C=NC3=C2N=CN=C3N)[C@H](O)[C@@H]1OP(=O)([O-])[O-]
- H(+) (MNXM1; mnx:PROTON), H, charge 1, SMILES [H+]
- NADPH (MNXM738702; chebi:57783), C21H26N7O17P3, charge -4, SMILES NC(=O)C1=CN([C@@H]2O[C@H](COP(=O)([O-])OP(=O)([O-])OC[C@H]3O[C@@H](N4C=NC5=C4N=CN=C5N)[C@H](OP(=O)([O-])[O-])[C@@H]3O)[C@@H](O)[C@H]2O)C=CC1
- NADP(+) (MNXM5; chebi:58349), C21H25N7O17P3, charge -3, SMILES NC(=O)C1=CC=C[N+]([C@@H]2O[C@H](COP(=O)([O-])OP(=O)([O-])OC[C@H]3O[C@@H](N4C=NC5=C4N=CN=C5N)[C@H](OP(=O)([O-])[O-])[C@@H]3O)[C@@H](O)[C@H]2O)=C1
- (3R)-hydroxy-(8Z,11Z,14Z)-eicosatrienoyl-CoA (MNXM97392; chebi:76411), C41H64N7O18P3S, charge -4, SMILES CCCCC/C=C\C/C=C\C/C=C\CCCC[C@@H](O)CC(=O)SCCNC(=O)CCNC(=O)[C@H](O)C(C)(C)COP(=O)([O-])OP(=O)([O-])OC[C@H]1O[C@@H](N2C=NC3=C2N=CN=C3N)[C@H](O)[C@@H]1OP(=O)([O-])[O-]

The same reaction in each source database:
- Rhea: 3-oxo-(8Z,11Z,14Z)-eicosatrienoyl-CoA + NADPH + H(+) = (3R)-hydroxy-(8Z,11Z,14Z)-eicosatrienoyl-CoA + NADP(+)
- ModelSEED: NADPH + H+ + 3-oxo-dihomo gamma-linolenoyl-CoA = NADP + 3-hydroxy-dihomo gamma-linolenoyl-CoA

Names: RXN-12968.c.plantexp.NADP_NADPH
EC numbers: 1.1.1.-
Source identifiers: Rhea 39311, ModelSEED rxn37625
MetaNetX MNXR167603
